MNXR136047: Fatty acid oxidation

Reaction: 8 NADH + 9 acetyl-CoA + 8 H(+) + 7 H2O2 = (9Z)-octadecenoyl-CoA + 8 CoA + 7 O2 + 8 NAD(+) + 8 H2O
Mass and charge balanced.
Compounds:
- NADH (MNXM10; chebi:57945), C21H27N7O14P2, charge -2, SMILES NC(=O)C1=CN([C@@H]2O[C@H](COP(=O)([O-])OP(=O)([O-])OC[C@H]3O[C@@H](N4C=NC5=C4N=CN=C5N)[C@H](O)[C@@H]3O)[C@@H](O)[C@H]2O)C=CC1
- acetyl-CoA (MNXM1104266; chebi:57288), C23H34N7O17P3S, charge -4, SMILES CC(=O)SCCNC(=O)CCNC(=O)[C@H](O)C(C)(C)COP(=O)([O-])OP(=O)([O-])OC[C@H]1O[C@@H](N2C=NC3=C2N=CN=C3N)[C@H](O)[C@@H]1OP(=O)([O-])[O-]
- H(+) (MNXM1; mnx:PROTON), H, charge 1, SMILES [H+]
- H2O2 (MNXM732620; chebi:16240), H2O2, charge 0, SMILES [H]OO[H]
- (9Z)-octadecenoyl-CoA (MNXM1364155; chebi:57387), C39H64N7O17P3S, charge -4, SMILES CCCCCCCC/C=C\CCCCCCCC(=O)SCCNC(=O)CCNC(=O)[C@H](O)C(C)(C)COP(=O)([O-])OP(=O)([O-])OC[C@H]1O[C@@H](N2C=NC3=C2N=CN=C3N)[C@H](O)[C@@H]1OP(=O)([O-])[O-]
- CoA (MNXM727276; chebi:57287), C21H32N7O16P3S, charge -4, SMILES CC(C)(COP(=O)([O-])OP(=O)([O-])OC[C@H]1O[C@@H](N2C=NC3=C2N=CN=C3N)[C@H](O)[C@@H]1OP(=O)([O-])[O-])[C@@H](O)C(=O)NCCC(=O)NCCS
- O2 (MNXM735438; chebi:15379), O2, charge 0, SMILES O=O
- NAD(+) (MNXM8; chebi:57540), C21H26N7O14P2, charge -1, SMILES NC(=O)C1=CC=C[N+]([C@@H]2O[C@H](COP(=O)([O-])OP(=O)([O-])OC[C@H]3O[C@@H](N4C=NC5=C4N=CN=C5N)[C@H](O)[C@@H]3O)[C@@H](O)[C@H]2O)=C1
- H2O (WATER; mnx:WATER), H2O, charge 0, SMILES [H]O[H]

The same reaction in each source database:
- BiGG FAO181p_odd (Fatty acid oxidation): 9 Acetyl-CoA + 7 Hydrogen peroxide + 8 H+ + 8 Nicotinamide adenine dinucleotide - reduced = 8 Coenzyme A + 8 H2O H2O + 8 Nicotinamide adenine dinucleotide + 7 O2 O2 + Octadecenoyl-CoA (n-C18:1CoA)
- ModelSEED rxn09467 (Fatty acid oxidation; FAO181p_odd; Fatty acid oxidation (double bond on odd num. carbon)): 8 H2O + 8 NAD + 7 O2 + 8 CoA + Octadecenoyl-CoA = 8 NADH + 9 Acetyl-CoA + 7 H2O2 + 9 H+
